Ortholog: tyrosine-protein kinase STYK1
KEGG ortholog K17510
Symbol: STYK1
EC: 2.7.10.2

Functional classification
* KEGG Orthology (KO) > Brite Hierarchies > Protein families: metabolism > Protein kinases
* Enzymes > 2. Transferases > 2.7  Transferring phosphorus-containing groups > 2.7.10  Protein-tyrosine kinases > 2.7.10.2  non-specific protein-tyrosine kinase
* Protein kinases > Non-receptor tyrosine kinases > Other

Genes in model organisms
* Homo sapiens (human): STYK1
* Mus musculus (house mouse): Styk1
* Rattus norvegicus (rat): Styk1
* Danio rerio (zebrafish): styk1a, styk1b, si:ch73-206d17.1

Cross-references
* GO: 0004715

References
* Li J et al. NOK/STYK1 interacts with GSK-3beta and mediates Ser9 phosphorylation through activated Akt. FEBS Lett 586:3787-92 (2012) doi:10.1016/j.febslet.2012.09.011
